POS5 (SGD:S000006109)
Organism: Saccharomyces cerevisiae S288C
Type: Gene Ontology causal activity model

Annotated activities:
- POS5 has NADH kinase activity [direct assay: PMID 12727869]
- POS5 acts in NADP+ biosynthetic process [direct assay: PMID 12727869]
- POS5 acts in ubiquinone biosynthetic process [mutant phenotype: PMID 41926382]
- POS5 acts in cellular response to oxidative stress [mutant phenotype: PMID 7586028]
Other statements:
- POS5 (located in mitochondrial matrix) [direct assay: PMID 12727869]
- POS5 (located in mitochondrion) [high throughput direct assay: PMID 16823961]
- POS5 (located in mitochondrion) [high throughput direct assay: PMID 24769239]